Reaction: Fe(3+) + Fe(III)hydoxamate, unloaded = Fe(III)hydroxamate
Not balanced or not checked.

The same reaction in each source database:
- BiGG: Fe(III)hydroxamate = Iron (Fe3+) + Fe(III)hydoxamate, unloaded

Names: Fe(III) hydroxamate Fe-loading reaction (spontaneaous)

Source identifiers: BiGG FE3HOXexs
MetaNetX MNXR153556
